APBB2: pathway-derived functional interactions
Reactome functional interaction network. Organism: Homo sapiens.

- APBB2 is acted on by [expression control] CTCF, ZNF263.